Organism: Clostridium acetobutylicum ATCC 824
Source: RegPrecise 3
Regulator type: Transcription factor
Regulation mode: repressor
Size: 3 genes in 1 operons
Method: comparative genomics reconstruction; positions are relative to the first gene's start codon

Regulated operons:
Operon nadA-nadB-nadC
  Site: ATTTAATGTATATACACCTGTA at -79 (score 6.1)
  nadA (CAC1025): Quinolinate synthetase (EC 4.1.99.-)
  nadB (CAC1024): L-aspartate oxidase (EC 1.4.3.16)
  nadC (CAC1023): Quinolinate phosphoribosyltransferase [decarboxylating] (EC 2.4.2.19)

Regulon: NiaR regulon
Biological process: NAD biosynthesis
Effector: Niacin
Regulator family: NiaR
Regulator locus tag: CAC0009
Regulog: NiaR - Clostridia-1
